DPL1, Sphingosine-1-phosphate lyase (Arabidopsis thaliana)

Lipid-related gene in the LIPID MAPS Proteome Database (LMP011305). Gene ID 839691. UniProt Q9C509.

Synonyms: ATDPL1; dihydrosphingosine phosphate lyase; DPL1; F13K9.8; F13K9_8
Alternate names: Sphingosine-1-phosphate lyase
EC Number: 4.1.2.27
Catalytic Activity: Sphinganine 1-phosphate = phosphoethanolamine + palmitaldehyde. {ECO:0000269 PubMed:17635905, ECO:0000269 PubMed:18849574}.
Cofactor: Name=pyridoxal 5'-phosphate; Xref=ChEBI:CHEBI:597326; Evidence={ECO:0000250};
Disruption Phenotype: No visible phenotype under normal growth conditions. {ECO:0000269 PubMed:18849574}.
Function: Cleaves phosphorylated sphingoid bases (PSBs), such as sphingosine-1-phosphate, into fatty aldehydes and phosphoethanolamine. May play a minor role in maintenance of sphingolipid metabolism during normal plant development and growth, but be required for maintaining sphingoid long chain bases (LCB) and their phosphorylated derivatives (LCB-P) levels when sphingolipid metabolism is perturbed. May play a role in dehydration stress. {ECO:0000269 PubMed:17635905, ECO:0000269 PubMed:18849574}.
Pathway: Lipid metabolism; sphingolipid metabolism.
Similarity: Belongs to the group II decarboxylase family. Sphingosine-1-phosphate lyase subfamily. {ECO:0000305}.
Subcellular Location: Endoplasmic reticulum membrane {ECO:0000305 PubMed:17635905, ECO:0000305 PubMed:18849574}; Single-pass type III membrane protein {ECO:0000305 PubMed:17635905, ECO:0000305 PubMed:18849574}.
Tissue Specificity: Expressed in the peripheral parts of leaves and the bases of trichomes. {ECO:0000269 PubMed:18849574}.
KEGG pathways: Metabolic pathways; Sphingolipid metabolism
Reactome pathways: Sphingolipid de novo biosynthesis
GO function: carboxy-lyase activity (IEA); pyridoxal phosphate binding (IEA); sphinganine-1-phosphate aldolase activity (IEA)
GO process: carboxylic acid metabolic process (IEA); response to stress (IEA); sphingolipid catabolic process (IMP)
GO component: endoplasmic reticulum (IDA); integral component of membrane (IEA); membrane (IDA)
Domains: Pyridoxal phosphate-dependent decarboxylase; Pyridoxal phosphate-dependent transferase; Pyridoxal phosphate-dependent transferase, major region, subdomain 1